Adaptation and habituation are separate processes that affect the behavioral response after preexposure to DA
A Behavioral and Genetic Dissection of Two Forms of Olfactory Plasticity in Caenorhabditis elegans: Adaptation and Habituation. Nirit Bernhard, et al. Learn Mem. 2000 Jul;7(4):199-212. PMC311335, F7

Adaptation and habituation are separate processes that affect the behavioral response after preexposure to DA. (A) Under baseline conditions, the putative low-affinity DA receptor on AWC mediates a portion of the naive approach to 100% DA via an odr-1-dependent pathway. Although the ODR-10 receptor on AWA is not necessary for naive approach to DA, it can account for a portion of the response to 100% DA in the absence of AWC function. Preexposure to 100% DA causes excessive activation of the high-affinity odr-10 receptor on AWA which leads to a down regulation of the AWC mediated approach pathway causing adaptation. This interaction between AWC and AWA may be via a common downstream neuronal target. Lack of odr-1 in the AWC neuron partially eliminates baseline approach to 100% DA, but does not prevent the odr-10-mediated adaptation. Any sensitization that may be occurring in AWA is overshadowed by the adaptation. (B) Preexposure to intermediate DA concentrations causes less stimulation of the low-affinity DA receptor on AWC and strong stimulation of the ODR-10 DA receptor (but less stimulation than with 100% DA so that adaptation is less and/or sensitization is greater). This leads to the processes of adaptation and sensitization to be equivalently favored and the competition between these two opposing processes results in no net behavioral decrement in DA response. (C) Preexposure to low DA concentrations causes stimulation of only the ODR-10 receptor on AWA (and no activation of the low-affinity DA receptor on AWC), eliminating any possible response adaptation. This results in the nonassociative learning processes of habituation, dependent on AWA function. Gray = inactive neurons; blue = activated AWA neuron; red = activated AWC neuron.
